thonningianin A
Homo sapiens, Comparative Toxicogenomics Database, MeSH C411320

Thonningianin A results in decreased activity of protein:
- GSTP1 (PMID 15234070)
